MNXR122566: reaction in the MetaNetX namespace

Reaction: 2-GDP-(2S,3S,6R)-3-hydroxy-5-amino-6-methyl-3,6-dihydro-2H-pyran (MNXM1100810) + 2-oxoglutarate (MNXM1368744) + H(+) (MNXM1) + H2O (WATER) = GDP-4-dehydro-alpha-D-rhamnose (MNXM1104155) + L-glutamate (MNXM741173)
Mass and charge balanced.
Compounds:
- 2-GDP-(2S,3S,6R)-3-hydroxy-5-amino-6-methyl-3,6-dihydro-2H-pyran (MNXM1100810; chebi:131636), C16H22N6O13P2, charge -2, SMILES C[C@H]1O[C@H](OP(=O)([O-])OP(=O)([O-])OC[C@H]2O[C@@H](N3C=NC4=C3N=C(N)NC4=O)[C@H](O)[C@@H]2O)[C@@H](O)C=C1N
- 2-oxoglutarate (MNXM1368744; chebi:16810), C5H4O5, charge -2, SMILES O=C([O-])CCC(=O)C(=O)[O-]
- H(+) (MNXM1; mnx:PROTON), H, charge 1, SMILES [H+]
- H2O (WATER; mnx:WATER), H2O, charge 0, SMILES [H]O[H]
- GDP-4-dehydro-alpha-D-rhamnose (MNXM1104155; chebi:57964), C16H21N5O15P2, charge -2, SMILES C[C@H]1O[C@H](OP(=O)([O-])OP(=O)([O-])OC[C@H]2O[C@@H](N3C=NC4=C3N=C(N)NC4=O)[C@H](O)[C@@H]2O)[C@@H](O)[C@@H](O)C1=O
- L-glutamate (MNXM741173; chebi:29985), C5H8NO4, charge -1, SMILES [NH3+][C@@H](CCC(=O)[O-])C(=O)[O-]

The same reaction in each source database:
- MetaCyc RXN-8954: GDP-4-dehydro-alpha-D-rhamnose + L-glutamate => 2-GDP-[(2S,3S,6R)-5-amino-6-methyl-3,6-dihydro-2H-pyran-3-ol] + 2-oxoglutarate + H2O + H+
- Rhea 49492: GDP-4-dehydro-alpha-D-rhamnose + L-glutamate = 2-GDP-(2S,3S,6R)-3-hydroxy-5-amino-6-methyl-3,6-dihydro-2H-pyran + 2-oxoglutarate + H2O + H(+)
- ModelSEED rxn41620: L-Glutamate + GDP-4-dehydro-D-rhamnose = H2O + 2-Oxoglutarate + H+ + 2-GDP-[(2S,3S,6R)-5-amino-6-methyl-3,6-dihydro-2H-pyran-3-ol]
